A drug

## Properties
  Source: Pinaceae
  Component: Abietic acid, Pimaric acid, Palustric acid, Dihydroabietic acid, Dehydroabietic acid

## Efficacy
  Pharmaceutic aid (plaster base)

The drug described above: Rosin (JP18)
KEGG drug D06804
Also called: Colofonium

## Classification
  Risk category of Japanese OTC drugs > Third-class OTC drugs > Crude drugs > Rosin
  Crude drugs > Naked-seed plants > Pinaceae (pine family)
  Drugs listed in the Japanese Pharmacopoeia > Crude drugs

## Comment
  Pinaceae (pine family) Pinaceae sap
  Major component: Abietate

## Cross-references
  PubChem: 47208455
